SPATA31C1 (Homo sapiens): relations recorded in Comparative Toxicogenomics Database

SPATA31C1 is affected by S-(1,2-dichlorovinyl)-L-cysteine [PMID 35811015]; ivermectin [PMID 32959892]; valproic acid [PMID 29154799].